Reaction: H2O + p-Nitrophenyl-N-acetyl-beta-chitotetraoside <-> N-Acetyl-beta-chitotetraoside + p-Nitrophenol (SABIO-RK)

Gallus gallus: lysozyme (EC 3.2.1.17), LYZ (P00698). Source: Switching by pulse electric field of the elevated enzymatic reaction in the core of polyion complex micelles (PMID 14664571).
  H2O + p-Nitrophenyl-N-acetyl-beta-chitotetraoside => p-Nitrophenol + N-Acetyl-beta-chitotetraoside; tissue egg white; rate law Michaelis-Menten; pH 7.4, 25 °C; Vmax 4.97e-08 mol/s, concentration(unknown compound) 0.00014 M, Km(p-Nitrophenyl-N-acetyl-beta-chitotetraoside) 6.4e-05 M
  p-Nitrophenyl-N-acetyl-beta-chitotetraoside + H2O => p-Nitrophenol + N-Acetyl-beta-chitotetraoside; tissue egg white; rate law Michaelis-Menten; pH 7.4, 25 °C; Km(p-Nitrophenyl-N-acetyl-beta-chitotetraoside) 0.000258 M, Vmax 4.51e-08 mol/s, concentration(unknown compound) 0.00014 M